Organism: Clostridium botulinum A str. ATCC 3502
Source: RegPrecise 3
Regulator type: RNA regulatory element
Size: 7 genes in 3 operons
Method: comparative genomics reconstruction; positions are relative to the first gene's start codon

Regulated operons:
Operon cysK-cysE
  Element: TAAAAACGTTGAAAA... at -297 (score 121.7)
  cysK (CBO0205): Cysteine synthase (EC 2.5.1.47)
  cysE (CBO0206): Serine acetyltransferase (EC 2.3.1.30)
Operon cysP1
  Element: ATTAAAAGCTATGAA... at -395 (score 87.3)
  cysP1 (CBO0235): Cystine uptake protein CysP
Operon ubiG-mccB-luxS-mccA
  Element: GATAAATGCTATGAT... at -407 (score 98.6)
  ubiG (CBO0727): SAM-dependent methlytransferase UbiG
  mccB (CBO0726): Cystathionine gamma-lyase (EC 4.4.1.1)
  luxS (CBO0725): S-ribosylhomocysteine lyase (EC 4.4.1.21)
  mccA (CBO0724): Cystathionine beta-synthase (EC 4.2.1.22)

Regulon: T-box(Cys) regulon
Biological process: Amino acid metabolism
Effector: Cys-tRNA
Regulator family: RF00230
Regulog: T-box(Cys) - Clostridiaceae
